iMM904: Pentose Phosphate Pathway
Organism: Saccharomyces cerevisiae S288C
13 reactions and 16 genes.

reaction | equation | compartment | EC | gene rule | PMID
Deoxyribokinase | ATP + Deoxyribose => 2-Deoxy-D-ribose 5-phosphate + ADP + H+ | cytosol | 2.7.1.15 | RBK1 | -
Glucose 6 phosphate dehydrogenase  endoplasmic reticulum | D-Glucose 6-phosphate + NADP+ => 6-phospho-D-glucono-1,5-lactone + H+ + NADPH | endoplasmic reticulum | 1.1.1.363, 1.1.1.49 | - | -
Phosphopentomutase | Alpha-D-Ribose 1-phosphate <=> Alpha-D-Ribose 5-phosphate | cytosol | 5.4.2.7, 5.4.2.2 | PGM1 or PGM2 | -
Ribose-5-phosphate isomerase | Alpha-D-Ribose 5-phosphate <=> D-Ribulose 5-phosphate | cytosol | 5.3.1.6 | RKI1 | -
Ribulose 5-phosphate 3-epimerase | D-Ribulose 5-phosphate <=> D-Xylulose 5-phosphate | cytosol | 5.1.3.1 | RPE1 | -
Transketolase | Alpha-D-Ribose 5-phosphate + D-Xylulose 5-phosphate <=> Glyceraldehyde 3-phosphate + Sedoheptulose 7-phosphate | cytosol | 2.2.1.1 | TKL2 or TKL1 | -
Transaldolase | Glyceraldehyde 3-phosphate + Sedoheptulose 7-phosphate <=> D-Erythrose 4-phosphate + D-Fructose 6-phosphate | cytosol | 2.2.1.2 | TAL1 or NQM1 | -
Transketolase | D-Erythrose 4-phosphate + D-Xylulose 5-phosphate <=> D-Fructose 6-phosphate + Glyceraldehyde 3-phosphate | cytosol | 2.2.1.1 | TKL1 or TKL2 | -
Phosphoglucomutase | D-Glucose 1-phosphate <=> D-Glucose 6-phosphate | cytosol | 5.4.2.2, 5.4.2.8, 5.4.2.5 | PGM1 or PGM2 | -
Glucose 6-phosphate dehydrogenase | D-Glucose 6-phosphate + NADP+ => 6-phospho-D-glucono-1,5-lactone + H+ + NADPH | cytosol | 1.1.1.363, 1.1.1.49 | ZWF1 | -
6-phosphogluconolactonase | 6-phospho-D-glucono-1,5-lactone + H2O => 6-Phospho-D-gluconate + H+ | cytosol | 3.1.1.31 | SOL1 or SOL3 or SOL4 or SOL2 | -
Phosphogluconate dehydrogenase | 6-Phospho-D-gluconate + NADP+ => CO2 + NADPH + D-Ribulose 5-phosphate | cytosol | 1.1.1.44, 1.1.1.351 | GND2 or GND1 | -
Ribokinase | ATP + D-Ribose => ADP + H+ + Alpha-D-Ribose 5-phosphate | cytosol | 2.7.1.15 | RBK1 | -

Genes: RBK1, ZWF1, GND2, GND1, PGM1, PGM2, SOL1, SOL3, SOL4, SOL2, RPE1, RKI1, TAL1, NQM1, TKL2, TKL1